Type: protein
Organism: Homo sapiens

Targets:
[this protein] up-regulates the activity of SMAD2 (indirect). PMID 17242066
[this protein] up-regulates the quantity of TGFB1 by binding. PMID 17242066
[this protein] down-regulates the activity of EFEMP2 by binding. PMID 19570982
[this protein] down-regulates the activity of FBLN5 by binding. PMID 19570982
[this protein] increases the expression of MMP1 by transcriptional regulation (indirect). PMID 16442122

Regulator: FBN1
Identifier: P35555
Protein name: Fibrillin-1